Reaction: acetyl-CoA [side 1] + CoA [side 2] = acetyl-CoA [side 2] + CoA [side 1]
Mass and charge balanced. Transport between compartments.

The same reaction in each source database:
- BiGG: Coenzyme A [cytosol] + Acetyl-CoA [chloroplast] = Acetyl-CoA [cytosol] + Coenzyme A [chloroplast]
- BiGG: Coenzyme A [cytosol] + Acetyl-CoA [mitochondrion] = Acetyl-CoA [cytosol] + Coenzyme A [mitochondrion]
- BiGG: Coenzyme A [cytosol] + Acetyl-CoA [peroxisome] = Acetyl-CoA [cytosol] + Coenzyme A [peroxisome]
- ModelSEED: CoA [outside] + Acetyl-CoA [inside] = CoA [inside] + Acetyl-CoA [outside]

Names: Acetyl-CoA:CoA antiporter, chloroplast; Acetyl-CoA:CoA antiporter, mitochondrial; Acetyl-CoA:CoA antiporter, glyoxysomal; Acetyl-CoA:CoA antiporter; R_ACCOAth; R_ACCOAtx; R_ACCOAtm

Source identifiers: BiGG ACCOAth, BiGG ACCOAtm, BiGG ACCOAtx, ModelSEED rxn34352, ModelSEED rxn34454, ModelSEED rxn34479
MetaNetX MNXR190523
